Pathway figure: Proposed model for hYAP regulation in response to SN2 alkylating agents
Paper: A Novel Acetylation Cycle of Transcription Co-activator Yes-associated Protein That Is Downstream of Hippo Pathway Is Triggered in Response to SN2 Alkylating Agents. Shoji Hata, et al. J Biol Chem. 2012 Jun 22;287(26):22089-22098. PMC3381167, F8

Caption: A proposed model for hYAP regulation in response to SN2 alkylating agents. Cell-cell contact triggers Hippo pathway signaling that up-regulates Ser-127 phosphorylation of hYAP and thus its cytoplasmic retention via binding to 14-3-3 protein. SN2 alkylating agents damage DNA, leading to a reduction in Ser-127 phosphorylation of hYAP. Non-phosphorylated hYAP is released from the cytoplasmic 14-3-3 complex and translocates into the nucleus. Within the nucleus, CBP and/or p300 activated by SN2 alkylating agent-mediated DNA damage induce hYAP acetylation at Lys-494 and Lys-497. Concurrently, deacetylation of these residues is mediated by SIRT1. Thus, tight regulation governs the state of hYAP acetylation induced in response to SN2 alkylating agents.
